MNXR176339: UDP-galactose-dependent digalactosyldiacylglycerol synthase

Reaction: UDP + H(+) + 1-20:1-2-18:2-digalactosyldiacylglycerol = UDP-alpha-D-galactose + 1-20:1-2-18:2-monogalactosyldiacylglycerol
Mass and charge balanced.
EC numbers: 2.4.1.241 (digalactosyldiacylglycerol synthase)

The same reaction in each source database:
- ModelSEED rxn22703 (UDP-galactose-dependent digalactosyldiacylglycerol synthase; DGD1; DGD2; DGDG synthase (ambiguous); RXN-1225.c.metaexp.CPD-8415_CPD-8420; UDP-galactose-dependent DGDG synthase; UDP-galactose:3-(beta-D-galactosyl)-1,2-diacyl-sn-glycerol 6-alpha-galactosyltransferase; UDP-galactose:MGDG galactosyltransferase; digalactosyldiacylglycerol synthase): UDP-galactose + 1-(11Z-eicosenoyl)-2-(9Z,12Z-octadecadienoyl)-3-O-beta-D-galactosyl-sn-glycerol = UDP + 1-(11Z-eicosenoyl)-2-(9Z,12Z-octadecadienoyl)-3-O-[alpha-D-galactosyl-(1->6)-O-beta-D-galactosyl]-sn-glycerol
- ModelSEED rxn37145 (UDP-galactose-dependent digalactosyldiacylglycerol synthase; DGD1; DGD2; DGDG synthase (ambiguous); RXN-1225.d.metaexp.CPD-8415_CPD-8420; UDP-galactose-dependent DGDG synthase; UDP-galactose:3-(beta-D-galactosyl)-1,2-diacyl-sn-glycerol 6-alpha-galactosyltransferase; UDP-galactose:MGDG galactosyltransferase; digalactosyldiacylglycerol synthase): UDP-galactose + 1-(11Z-eicosenoyl)-2-(9Z,12Z-octadecadienoyl)-3-O-beta-D-galactosyl-sn-glycerol = UDP + 1-(11Z-eicosenoyl)-2-(9Z,12Z-octadecadienoyl)-3-O-[alpha-D-galactosyl-(1->6)-O-beta-D-galactosyl]-sn-glycerol
